Functional role of Pescadillo ribosomal biogenesis factor 1 in cancer
The functional role of Pescadillo ribosomal biogenesis factor 1 in cancer. Yong-Zhi Li, et al. J Cancer. 2022;13(1):268-277. PMC8692700, F2

The indispensable role of PES1 in different signaling pathways. (1) PES1 bridges β-Catenin and TCF4 to activate the β-Catenin/TCF signaling pathway. (2) Loss of PES1 increases the level of stabilized β-Catenin in the cytoplasm and the level of protein AXIN2. (3) The JNK signaling pathway directly binds to the PES1 promoter by c-Jun to promote the expression of PES1. (4) PES1 promotes the expression of cyclin D1 by upregulating the phosphorylation levels of PTEN, PI3K, AKT and GSK3β, and also promotes the expression of cyclin D1 by upregulating ERα. (5) PES1 promotes the expression of VEGF by upregulating HIF-1α, thereby promoting angiogenesis. (6) The bromodomain of BRD4 binds to the conserved lysine sequence in PES1 and acetylates the conserved lysine sequence, which promotes the expression of c-Myc.

Text mining of the figure suggests these Homo sapiens genes: AXIN2, CTNNB1, PES1, TCF4, PTEN, BRD4, HIF1A, GSK3B
